Subcellular organization of the MVA and MEP pathways in plant cells
Biotechnologies in Perfume Manufacturing: Metabolic Engineering of Terpenoid Biosynthesis. Alessia Shelby Manina, et al. Int J Mol Sci. 2023 May;24(9). PMC10178209, F1

Subcellular organization of the MVA and MEP pathways in plant cells. HMG-CoA—3-hydroxy-3-methylglutaryl coenzyme A; HMGR—3-hydroxy-3-methylglutaryl coenzyme A reductase; DMAPP—dimethylallyl diphosphate; IPP—isopentenyl diphosphate; FPP—farnesyl diphosphate; GA-3P—glyceraldehyde 3-phosphate; DXP—1-deoxy-d-xylulose 5-phosphate; DXS—1-deoxy-d-xylulose 5-phosphate synthase; DXR—1-deoxy-d-xylulose 5-phosphate reductisomerase; MEP—2-C-methyl-d-erythritol-4-phosphate; GGPP—geranylgeranyl diphosphate; GPP—geranyl diphosphate; GPS—geranyl diphosphate synthase. Dashed-line arrow indicates multiple steps.

Text mining of the figure suggests these Homo sapiens genes: HMGA1, CTSL, NLN, MSX2, NBEAL2
